saliniketal A biosynthesis (MetaCyc pathway; reactions matched in BKMS-react)

1. 34alpha-deoxy-rifamycin W + dioxygen + reduced ferredoxin [iron-sulfur] cluster + H+ = rifsaliniketal + CO2 + H2O + oxidized ferredoxin [iron-sulfur] cluster
   enzyme:  (EC 1.14.15)
   note: natural substrates, generic, protein
   ids: MetaCyc RXN-20299
2. salinisporamycin A + reduced two electron carrier = saliniketal A + 5,7-dihydroxy-6-methylnaphthalene-1,4-dione + oxidized electron carrier
   enzyme:  (EC 4.3.3)
   note: natural substrates, generic
   ids: MetaCyc RXN-20300
3. rifsaliniketal + H+ = salinisporamycin A + CO2
   enzyme:  (EC 4.1.1)
   note: natural substrates
   ids: MetaCyc RXN-20298
4. salinisporamycin A + H2O = saliniketal A + 2,6,8-trihydroxy-7-methylnaphthalene-1,4-dione
   enzyme:  (EC 3.5.99)
   note: natural substrates
   ids: MetaCyc RXN-20301
Gene names in square brackets are Swiss-Prot proteins with that EC number.